Ortholog: proline transporter
KEGG ortholog K26247
Symbol: PROT

Genes in model organisms:
* Arabidopsis thaliana (thale cress): ProT3, PROT1, PROT2
* Oryza sativa japonica (Japanese rice): OsproT, 4342166
